EC 1.1.1.95: phosphoglycerate dehydrogenase (BRENDA) (part 3 of 6)
Variants in Escherichia coli: N303A/K311A (site-directed mutagenesis, mutation of a residue in the polypeptide connecting the substrate binding domain and the regulatory domain, the mutant shows altered kinetics and reduced activity compared to the wild-type enzyme) [Grant 2005]; N346A (site-directed mutagenesis, mutation of a residue in the serine binding site, the mutant shows only slightly altered kinetics and activity compared to the wild-type enzyme) [Grant 2005]; N364A (site-directed mutagenesis, mutation of a residue in the serine binding site, the mutant shows only slightly altered kinetics and activity compared to the wild-type enzyme) [Grant 2005]; P348A (site-directed mutagenesis, mutation of a residue in the serine binding site, the mutant shows only slightly altered kinetics and activity compared to the wild-type enzyme) [Grant 2005]; Q298A (site-directed mutagenesis, mutation of a residue in the polypeptide connecting the substrate binding domain and the regulatory domain, the mutant shows altered kinetics and reduced activity compared to the wild-type enzyme) [Grant 2005]; Q301A (site-directed mutagenesis, mutation of a residue in the polypeptide connecting the substrate binding domain and the regulatory domain, the mutant shows altered kinetics and reduced activity compared to the wild-type enzyme) [Grant 2005]; Q361A (site-directed mutagenesis, mutation of a residue in the Trp-139-loop and the regulatory domain, the mutant shows altered kinetics and reduced activity compared to the wild-type enzyme) [Grant 2005]; Q375A (site-directed mutagenesis, mutation of a residue in the Trp-139-loop and the regulatory domain, the mutant shows altered kinetics and reduced activity compared to the wild-type enzyme) [Grant 2005]; R338A (site-directed mutagenesis, mutation of a residue in the Trp-139-loop and the regulatory domain, the mutant shows altered kinetics and reduced activity compared to the wild-type enzyme) [Grant 2005]; R347A (site-directed mutagenesis, mutation of a residue in the serine binding site, the mutant shows only slightly altered kinetics and activity compared to the wild-type enzyme) [Grant 2005]; S107A (site-directed mutagenesis, mutation of a residue in the polypeptide connecting the substrate binding domain and the regulatory domain, the mutant shows altered kinetics and reduced activity compared to the wild-type enzyme) [Grant 2005]; S107A/S111A (site-directed mutagenesis, mutation of a residue in the polypeptide connecting the substrate binding domain and the regulatory domain, the mutant shows altered kinetics and reduced activity compared to the wild-type enzyme) [Grant 2005]
Variants in Escherichia coli: S111A (site-directed mutagenesis, mutation of a residue in the polypeptide connecting the substrate binding domain and the regulatory domain, the mutant shows altered kinetics and reduced activity compared to the wild-type enzyme) [Grant 2005]; S111A/K311A (site-directed mutagenesis, mutation of a residue in the polypeptide connecting the substrate binding domain and the regulatory domain, the mutant shows altered kinetics and reduced activity compared to the wild-type enzyme) [Grant 2005]; S296A (site-directed mutagenesis, mutation of a residue in the polypeptide connecting the substrate binding domain and the regulatory domain, the mutant shows altered kinetics and reduced activity compared to the wild-type enzyme) [Grant 2005]; S316A (site-directed mutagenesis, mutation of a residue in the polypeptide connecting the substrate binding domain and the regulatory domain, the mutant shows altered kinetics and reduced activity compared to the wild-type enzyme) [Grant 2005]; S323A (site-directed mutagenesis, mutation of a residue in the Trp-139-loop and the regulatory domain, the mutant shows altered kinetics and reduced activity compared to the wild-type enzyme) [Grant 2005]; S373A (site-directed mutagenesis, mutation of a residue in the Trp-139-loop and the regulatory domain, the mutant shows altered kinetics and reduced activity compared to the wild-type enzyme) [Grant 2005]; T297A (site-directed mutagenesis, mutation of a residue in the polypeptide connecting the substrate binding domain and the regulatory domain, the mutant shows altered kinetics and reduced activity compared to the wild-type enzyme) [Grant 2005]; G336V (changing glycine residues 336 and/or 337 to valine affect the sensitivity of the enzyme to inhibition by L-serine but not the extent of inhibition. The decrease in sensitivity is caused primarily by a decrease in the affinity of the enzyme for L-serine. The mutations also affect the domain rotation of the subunits in response to L-serine binding. Crystal structure of G336V demonstrates that the minimal effect of L-serine binding leading to inhibition of enzyme activity requires a domain rotation of approximately only 6° in just two of the four subunits of the enzyme that are oriented diagonally across from each other in the tetramer) [Dey 2007]; G336V/G337V (changing glycine residues 336 and 337 to valine affect the sensitivity of the enzyme to inhibition by L-serine but not the extent of inhibition. The decrease in sensitivity is caused primarily by a decrease in the affinity of the enzyme for L-serine. The mutations also affect the domain rotation of the subunits in response to L-serine binding) [Dey 2007]
Variants in Escherichia coli: W139F/E360W (exhibits catalytic activity comparable to that of the native enzyme and is effectively inhibited by L-serine. The only fluorescence signal of the mutant is due to the single tryptophan at position 360. Pre-steady state analysis of binding of inhibitor serine shows that each serine binding interface produces an integrated fluorescent signal) [Burton 2009b]; W139F/E360W/G294V (placement of a tryptophanyl residue near the serine binding site (W139F/E360W) allows serine binding to be monitored by fluorescence quenching analysis. Pre-steady state analysis demonstrate that serine binds to two forms of the free enzyme, E and E*. Conversion of Gly-336 to valine has its main effect on the Kd of serine binding to one form of the free enzyme (E) while maintaining the cooperativity of binding observed in the native enzyme) [Grant 2011]; W139F/E360W/G336V (placement of a tryptophanyl residue near the serine binding site (W139F/E360W) allows serine binding to be monitored by fluorescence quenching analysis. Pre-steady state analysis demonstrate that serine binds to two forms of the free enzyme, E and E*. Conversion of Gly-294 to valine eliminates a rate limiting conformational change that follows serine binding to E. The conformational change between the two forms of free enzyme is maintained, but the Hill coefficient for cooperativity is significantly lowered) [Grant 2011]; K141R (kcat/KM for 2-oxoglutarate is 4.8fold lower than the value for the wild-type enzyme, kcat/KM for 3-phosphooxypyruvate is 2.6fold higher than the value for the wild-type enzyme) [Xu 2019]
Subunits in Escherichia coli: tetramer (4 * 40000-50000, sedimentation equilibrium in guanidine-HCl) [Pizer 1971]; tetramer (4 * 44000, SDS-PAGE, each subunit is divided into 3 separate domains) [Schuller 1995, Grant 1996]; subunit structure with substrate binding domain, coenzyme binding domain and regulatory domain, active sites [Grant 1996, Grant 2001, Grant 1999]; the enzyme contains an ACT domain, which is involved in the allosteric regulation mechanism [Liberles 2005]; the enzyme contains an ACT regulatory domain, enzyme domain structure [Grant 2005]; quarternary structure of the active enzyme, conformational changes through domain-domain reorientation, stereochemical model, overview [Thompson 2005]
Molecular weight in Escherichia coli: 165000 Da (gel filtration) [Sugimoto 1968]; 163000 Da (sedimentation equilibrium analysis) [Pizer 1971]; 44000 Da (4 * 44000, SDS-PAGE, each subunit is divided into 3 separate domains) [Schuller 1995, Grant 1996]
pH optimum in Escherichia coli: 8.5 (initial rate maximum, but enzyme not stable) [Sugimoto 1968, Pizer 1971]; 8.5 (3-phosphohydroxypyruvate and alpha-ketoglutarate reduction, enzyme and substrate not stable, product inhibition) [Zhao 1996]; 9.5 (oxidation of D-3-phosphoglycerate) [Zhao 1996]; 7.5 (assay at) [Grant 2005, Thompson 2005]
pH range in Escherichia coli: 5.5-8.5 (Tris buffer and phosphate buffer) [Sugimoto 1968]; 6-8.5 (activity drops sharply above pH 8.5) [Zhao 1996]
Temperature optimum in Escherichia coli: 25 °C (assay at) [Sugimoto 1968, Pizer 1971, Thompson 2005]; 45-50 °C (reduction, but enzyme is thermally unstable, therefore assay is performed at 37°C) [Zhao 1996]
pH stability in Escherichia coli: 5.5-7.5 (stable) [Sugimoto 1968]; 8.5-9.5 (unstable) [Sugimoto 1968]
Thermal stability in Escherichia coli: 45 °C (3 min, 40% loss of reductase activity) [Zhao 1996]
Stability in Escherichia coli: dithiothreitol increases stability [Pizer 1971]
Storage in Escherichia coli: -75°C, 15% glycerol, purified stable for months [Zhao 1996]; 4°C, purified stable for weeks [Zhao 1996]
Crystal structure in Escherichia coli: purified recombinant selenomethionine-labeled enzyme, in presence of 2 mM NAD+ and 5 mM 2-ketoglutarate, euqilibration against precipitation solution containing 1.18-1.25 M ammonium sulfate and 100 mM potassium phosphate, pH 6.4, 18°C, 1-2 weeks, X-ray diffraction structure determination and analysis at 2.24 A resolution [Thompson 2005]
Cloning in Escherichia coli: overexpression of serA gene, that codes for the enzyme, in Escherichia coli strain JM105 [Zhao 1996]; diverse mutants expressed in Escherichia coli [Grant 2001, Grant 1999]; expression as selenomethionine-labeled enzyme in strain B834 [Thompson 2005]; expressed in Escherichia coli BL21(DE3) cells [Wang 2014]
Purification in Escherichia coli: diverse mutants expressed in Escherichia coli [Grant 2001]; recombinant selenomethionine-labeled enzyme from strain B834 [Thompson 2005]; PGDH is expressed in Escherichia coli and purified using 5'-AMP-Sepharose affinity chromatography [Dey 2007]; Ni-NTA column chromatography and gel filtration [Wang 2014]
Names used in Escherichia coli: 3PGDH [Liberles 2005]; the enzyme belongs to the D-isomer-specific 2-hydroxyacid dehydrogenase family [Liberles 2005]; D-3-phosphoglycerate dehydrogenase [Grant 2005, Grant 2011, Deng 2016, Wang 2014, Xu 2019, Grant 2018]; PGDH [Grant 2005, Thompson 2005, Dey 2007, Wang 2014, Xu 2019, Grant 2018]; phosphoglycerate dehydrogenase [Thompson 2005]; 3-phosphoglycerate dehydrogenase [Dey 2007]; serA1 [Grant 2018]

Protein in Mycobacterium tuberculosis: studied in [Dey 2005a, Dey 2005b, Xu 2015b, Xu 2014]; serA (P9WNX3) [Burton 2007, Dey 2008, Burton 2009a, Xu 2019, Grant 2018]
Natural substrates and products in Mycobacterium tuberculosis: phosphonooxypyruvate + NADH + H+ -> ? [Dey 2008, Burton 2009a]; 3-phospho-D-glycerate + NAD+ -> 3-phosphonooxypyruvate + NADH + H+ [Xu 2015b, Xu 2014]; 3-phospho-D-glycerate + NAD+ <=> 3-phosphooxypyruvate + NADH + H+ (first step of L-serine biosynthesis) [Xu 2019]; 3-phospho-D-glycerate + NAD+ -> 3-phosphooxypyruvate + NADH + H+ (enzyme in the L-serine biosynthetic pathway) [Grant 2018]
Substrates and products in Mycobacterium tuberculosis: 3-phosphohydroxypyruvate + NADH -> 3-phosphoglycerate + NAD+ (specific for) [Dey 2005a]; no activity with alpha-ketoglutarate [Dey 2005a]; 3-phosphohydroxypyruvate + NAD+ <=> ? [Burton 2007]; phosphonooxypyruvate + NADH + H+ -> ? (very slow NADH binding in absence of substrate, productive NADH binding, that would support catalytic turnover, is dependent on the presence of substrate, active site structure with the catalytic His280, modelling of ligand-free and substrate-bound active site, overview) [Dey 2008]; phosphonooxypyruvate + NADH + H+ -> ? (catalytic His280, active site, regulatory, and substrate binding site structures, overview) [Burton 2009a]; 2-oxoglutarate + NADH + H+ -> D-2-hydroxyglutarate + NAD+ (wild-type enzyme shows no activity. Mutant enzymes R72A and R72L utilize 2-oxoglutarate as substrate) [Xu 2019]; 3-phospho-D-glycerate + NAD+ <=> 3-phosphooxypyruvate + NADH + H+ [Xu 2019, Grant 2018]; 3-phosphooxypyruvate + NADH + H+ <=> 3-phospho-D-glycerate + NAD+ [Xu 2019, Grant 2018]
Cofactors in Mycobacterium tuberculosis: NADH [Dey 2005a, Xu 2019]; NAD+ [Dey 2005b, Xu 2015b, Xu 2014, Xu 2019, Grant 2018]; NADH (cofactor binding site structure and binding mechanism, overview) [Dey 2008]; NADH (nucleotide binding site structure, overview) [Burton 2009a]; NADH (NADH can bind to the enzyme in the absence of substrate but that the binding constants were too slow to account for the catalytic reaction) [Grant 2018]
Metals and ions in Mycobacterium tuberculosis: potassium phosphate (optimal activity at 75-100 mM, only about 30% of the optimal activity in 5 mM potassium phosphate) [Dey 2005a]
Inhibitors (-) in Mycobacterium tuberculosis: L-serine (I0.5: 0.03 mM. In presence of KCl, the binding and the inhibition of L-serine, are cooperative and in the absence of KCl they are not) [Dey 2005a]; 3-phosphohydroxypyruvate (uncompetitive substrate inhibition at high substrate concentration) [Burton 2007]; L-serine [Dey 2008, Xu 2015b]; L-serine (two serine molecules bound to the regulatory domain, anion- and serine-binding sites between two adjacent subunits) [Burton 2009a]; mechanism of substrate inhibition, linked to this pH-dependent depression in activity, overview [Burton 2009a]; 3-phosphooxypyruvate (significant substrate inhibition. NADH bound at or near the ASB site and reduces the amount of substrate inhibition due to substrate interaction at the ASB site) [Grant 2018]; CBR5884, a potent inhibitor of the human enzyme (PGDH), does not inhibit the enzyme from Mycobacterium tuberculosis [Grant 2018]
Ki in Mycobacterium tuberculosis: 0.054 mM for 3-phosphohydroxypyruvate (mutant K439A) [Burton 2007]; 0.289 mM for 3-phosphohydroxypyruvate (mutant R446A) [Burton 2007]; 0.87 mM for 3-phosphohydroxypyruvate (mutant H447A) [Burton 2007]; 0.95 mM for 3-phosphohydroxypyruvate [Burton 2007]; 0.95 mM for 3-phosphohydroxypyruvate (mutant R451A) [Burton 2007]; 1.02 mM for 3-phosphohydroxypyruvate (mutant R501A) [Burton 2007]; 7.218 mM for 3-phosphohydroxypyruvate (mutant R501A/R451A/K439A) [Burton 2007]; 0.22 mM for L-serine (pH 7.5, 25°C, recombinant mutant G316V/G318V) [Dey 2008]; 0.38 mM for L-serine (pH 7.5, 25°C, recombinant mutant G316V/G317V) [Dey 2008]; 0.42 mM for L-serine (pH 7.5, 25°C, recombinant mutant Y461A) [Dey 2008]; 0.95 mM for L-serine (pH 7.5, 25°C, wild-type enzyme) [Dey 2008]; 1.09 mM for L-serine (pH 7.5, 25°C, recombinant mutant D463A) [Dey 2008]; 1.11 mM for L-serine (pH 7.5, 25°C, recombinant mutant G317V) [Dey 2008]; 1.62 mM for L-serine (pH 7.5, 25°C, recombinant mutant G317V/G318V) [Dey 2008]; 1.925 mM for L-serine (pH 7.5, 25°C, recombinant mutant G318V) [Dey 2008]; 2.231 mM for L-serine (pH 7.5, 25°C, recombinant mutant G316V) [Dey 2008]; 2.32 mM for L-serine (pH 7.5, 25°C, recombinant mutant N481A) [Dey 2008]; 0.082 mM for L-serine (in 50 mM MOPS buffer, pH 7.0, temperature not specified in the publication) [Xu 2015b]; 0.628 mM for L-serine (in 200 mM KPO4 buffer, pH 7.0, temperature not specified in the publication) [Xu 2015b]
KM in Mycobacterium tuberculosis: 0.085 mM for 3-phosphohydroxypyruvate (pH 7.5, 37°C) [Dey 2005a]; 0.075 mM for 3-phosphohydroxypyruvate (mutant K439A) [Burton 2007]; 0.123 mM for 3-phosphohydroxypyruvate (mutant R446A) [Burton 2007]; 0.16 mM for 3-phosphohydroxypyruvate (mutant H447A) [Burton 2007]; 0.17 mM for 3-phosphohydroxypyruvate [Burton 2007]; 0.18 mM for 3-phosphohydroxypyruvate (mutant R501A) [Burton 2007]; 0.19 mM for 3-phosphohydroxypyruvate (mutant R451A) [Burton 2007]; 0.243 mM for 3-phosphohydroxypyruvate (mutant R501A/R451A/K439A) [Burton 2007]; stopped flow and steady-state kinetic analysis [Dey 2008]; 0.114 mM for NADH (pH 7.5, 25°C, recombinant mutant G316V) [Dey 2008]; 0.12 mM for NADH (pH 7.5, 25°C, recombinant mutant N481A) [Dey 2008]; 0.14 mM for NADH (pH 7.5, 25°C, recombinant mutant D463A) [Dey 2008]; 0.165 mM for NADH (pH 7.5, 25°C, recombinant mutant G317V) [Dey 2008]; 0.17 mM for NADH (pH 7.5, 25°C, wild-type enzyme) [Dey 2008]; 0.203 mM for NADH (pH 7.5, 25°C, recombinant mutant G318V) [Dey 2008]; 0.22 mM for NADH (pH 7.5, 25°C, recombinant mutant G317V/G318V) [Dey 2008]; 0.27 mM for NADH (pH 7.5, 25°C, recombinant mutant Y461A) [Dey 2008]; 0.47 mM for NADH (pH 7.5, 25°C, recombinant mutant G316V/G318V) [Dey 2008]; 0.61 mM for NADH (pH 7.5, 25°C, recombinant mutant G316V/G317V) [Dey 2008]; kinetic analysis of wild-type and mutant enzymes [Burton 2009a]; 0.025 mM for 3-phospho-D-glycerate (in 50 mM MOPS buffer, pH 7.0, temperature not specified in the publication) [Xu 2015b]; 0.153 mM for 3-phospho-D-glycerate (in 200 mM KPO4 buffer, pH 7.0, temperature not specified in the publication) [Xu 2015b]; 0.015 mM for 3-phosphooxypyruvate (mutant enzyme R132K, pH 7.0, temperature not specified in the publication) [Xu 2019]; 0.153 mM for 3-phosphooxypyruvate (wild-type enzyme, pH 7.0, temperature not specified in the publication) [Xu 2019]; 0.169 mM for 3-phosphooxypyruvate (mutant enzyme R72A/R132K, pH 7.0, temperature not specified in the publication) [Xu 2019]; 30.6 mM for 2-oxoglutarate (mutant enzyme R72L, pH 7.0, temperature not specified in the publication) [Xu 2019]; 53.1 mM for 2-oxoglutarate (mutant enzyme R72A, pH 7.0, temperature not specified in the publication) [Xu 2019]; 0.17 mM for 3-phosphooxypyruvate (pH and temperature not specified in the publication) [Grant 2018]; 0.54 mM for 3-phospho-D-glycerate (pH and temperature not specified in the publication) [Grant 2018]
kcat in Mycobacterium tuberculosis: 368 s-1 for 3-phosphohydroxypyruvate (mutant K439A) [Burton 2007]; 467 s-1 for 3-phosphohydroxypyruvate (mutant R446A) [Burton 2007]; 1446 s-1 for 3-phosphohydroxypyruvate (mutant H447A) [Burton 2007]; 1558 s-1 for 3-phosphohydroxypyruvate (mutant R501A/R451A/K439A) [Burton 2007]; 1881 s-1 for 3-phosphohydroxypyruvate (mutant R451A) [Burton 2007]; 1989 s-1 for 3-phosphohydroxypyruvate (mutant R501A) [Burton 2007]; 2461 s-1 for 3-phosphohydroxypyruvate [Burton 2007]; 603 s-1 for NADH (pH 7.5, 25°C, recombinant mutant N481A) [Dey 2008]; 605 s-1 for NADH (pH 7.5, 25°C, recombinant mutant G317V/G318V) [Dey 2008]; 720 s-1 for NADH (pH 7.5, 25°C, recombinant mutant D463A) [Dey 2008]; 1111 s-1 for NADH (pH 7.5, 25°C, recombinant mutant G316V) [Dey 2008]; 2111 s-1 for NADH (pH 7.5, 25°C, recombinant mutant G317V) [Dey 2008]; 2349 s-1 for NADH (pH 7.5, 25°C, recombinant mutant G318V) [Dey 2008]; 2461 s-1 for NADH (pH 7.5, 25°C, wild-type enzyme) [Dey 2008]; 2754 s-1 for NADH (pH 7.5, 25°C, recombinant mutant Y461A) [Dey 2008]; 2805 s-1 for NADH (pH 7.5, 25°C, recombinant mutant G316V/G317V) [Dey 2008]; 2827 s-1 for NADH (pH 7.5, 25°C, recombinant mutant G316V/G318V) [Dey 2008]; 1515 s-1 for 3-phospho-D-glycerate (in 50 mM MOPS buffer, pH 7.0, temperature not specified in the publication) [Xu 2015b]; 2425 s-1 for 3-phospho-D-glycerate (in 200 mM KPO4 buffer, pH 7.0, temperature not specified in the publication) [Xu 2015b]; 4.3 s-1 for 2-oxoglutarate (mutant enzyme R72L, pH 7.0, temperature not specified in the publication) [Xu 2019]; 16.1 s-1 for 2-oxoglutarate (mutant enzyme R72A, pH 7.0, temperature not specified in the publication) [Xu 2019]; 458 s-1 for 3-phosphooxypyruvate (mutant enzyme R132K, pH 7.0, temperature not specified in the publication) [Xu 2019]; 490 s-1 for 3-phosphooxypyruvate (mutant enzyme R72A/R132K, pH 7.0, temperature not specified in the publication) [Xu 2019]; 606 s-1 for 3-phosphooxypyruvate (wild-type enzyme, pH 7.0, temperature not specified in the publication) [Xu 2019]; 1.4 s-1 for 3-phospho-D-glycerate (pH and temperature not specified in the publication) [Grant 2018]; 2400 s-1 for 3-phosphooxypyruvate (pH and temperature not specified in the publication) [Grant 2018]
kcat/KM in Mycobacterium tuberculosis: 6100 mM-1 s-1 for 3-phospho-D-glycerate (in 50 mM MOPS buffer, pH 7.0, temperature not specified in the publication) [Xu 2015b]; 15800 mM-1 s-1 for 3-phospho-D-glycerate (in 200 mM KPO4 buffer, pH 7.0, temperature not specified in the publication) [Xu 2015b]; 0.14 mM-1 s-1 for 2-oxoglutarate (mutant enzyme R72L, pH 7.0, temperature not specified in the publication) [Xu 2019]; 0.3 mM-1 s-1 for 2-oxoglutarate (mutant enzyme R72A, pH 7.0, temperature not specified in the publication) [Xu 2019]; 2900 mM-1 s-1 for 3-phosphooxypyruvate (mutant enzyme R72A/R132K, pH 7.0, temperature not specified in the publication) [Xu 2019]; 4000 mM-1 s-1 for 3-phosphooxypyruvate (wild-type enzyme, pH 7.0, temperature not specified in the publication) [Xu 2019]; 31000 mM-1 s-1 for 3-phosphooxypyruvate (mutant enzyme R132K, pH 7.0, temperature not specified in the publication) [Xu 2019]; 10000 mM-1 s-1 for 3-phosphooxypyruvate (pH and temperature not specified in the publication) [Grant 2018]
Function in Mycobacterium tuberculosis: metabolism (first step of L-serine biosynthesis) [Xu 2019]; metabolism (enzyme in the L-serine biosynthetic pathway) [Grant 2018]
Variants in Mycobacterium tuberculosis: H447A (anion binding site mutant: Km (mM) (3-phosphohydroxypyruvate): 0.16, kcat: 1446, Ki (mM) (3-phosphohydroxypyruvate): 0.87, mutant displays complete uncompetitive substrate inhibition, no dual pH optima compared to wild-type) [Burton 2007]; K439A (anion binding site mutant: Km (mM) (3-phosphohydroxypyruvate): 0.075, kcat: 368, Ki (mM) (3-phosphohydroxypyruvate): 0.054, mutant displays partial uncompetitive substrate inhibition, mutant retains dual pH optima) [Burton 2007]; R446A (anion binding site mutant: Km (mM) (3-phosphohydroxypyruvate): 0.123 kcat: 467, Ki (mM) (3-phosphohydroxypyruvate): 0.289, mutant displays partial uncompetitive substrate inhibition, no dual pH optima compared to wild-type) [Burton 2007]; R451A (anion binding site mutant: Km (mM) (3-phosphohydroxypyruvate): 0.19, kcat: 1881, Ki (mM) (3-phosphohydroxypyruvate): 0.95, mutant displays complete uncompetitive substrate inhibition, no dual pH optima compared to wild-type) [Burton 2007]; R501A (anion binding site mutant: Km (mM) (3-phosphohydroxypyruvate): 0.18, kcat: 1989, Ki (mM) (3-phosphohydroxypyruvate): 1.02, mutant displays complete uncompetitive substrate inhibition, no dual pH optima compared to wild-type) [Burton 2007]; R501A/R451A/K439A (anion binding site mutant: Km (mM) (3-phosphohydroxypyruvate): 0.243, kcat: 1558, Ki (mM) (3-phosphohydroxypyruvate): 7.218, mutant displays only little uncompetitive substrate inhibition, no dual pH optima compared to wild-type) [Burton 2007]; D463A (site-directed mutagenesis, a very large reduction in the sensitivity of the mutant enzyme to L-serine) [Dey 2008]; G316V (site-directed mutagenesis, the mutant shows slightly reduced activity and decreased sensitivity to L-serine compared to the wild-type) [Dey 2008]; G316V/G317V (site-directed mutagenesis, the mutant shows reduced activity and decreased sensitivity to L-serine compared to the wild-type) [Dey 2008]; G316V/G317V/G318V (site-directed mutagenesis, the mutant is not producable) [Dey 2008]; G316V/G318V (site-directed mutagenesis, the mutant shows reduced activity and decreased sensitivity to L-serine compared to the wild-type) [Dey 2008]; G317V (site-directed mutagenesis, the mutant shows slightly reduced activity and decreased sensitivity to L-serine compared to the wild-type) [Dey 2008]; G317V/G318V (site-directed mutagenesis, the mutant shows reduced activity and decreased sensitivity to L-serine compared to the wild-type) [Dey 2008]; G318V (site-directed mutagenesis, the mutant shows slightly reduced activity and decreased sensitivity to L-serine compared to the wild-type) [Dey 2008]
Variants in Mycobacterium tuberculosis: N481A (site-directed mutagenesis, a very large reduction in the sensitivity of the mutant enzyme to L-serine. Mutant N481A co-elutes with native PGDH in gel filtration, it shows loss of cooperativity, which cannot be explained by a change in the quaternary structure of the enzyme from tetramer to dimer or monomer) [Dey 2008]; Y461A (site-directed mutagenesis, a very large reduction in the sensitivity of the mutant enzyme to L-serine) [Dey 2008]; H447A (site-directed mutagenesis, the mutant shows altered L-serine binding, kinetics for NADH, and activity compared to the wild-type enzyme) [Burton 2009a]; K439A (site-directed mutagenesis, the mutant shows altered L-serine binding, kinetics for NADH, and activity compared to the wild-type enzyme) [Burton 2009a]; K439A/R451A/R501A (site-directed mutagenesis, the mutation eliminates substrate inhibition and pH-dependent depression in activity) [Burton 2009a]; R446A (site-directed mutagenesis, the mutant shows altered L-serine binding, kinetics for NADH, and activity compared to the wild-type enzyme) [Burton 2009a]; R451A (site-directed mutagenesis, the mutant shows altered L-serine binding, kinetics for NADH, and activity compared to the wild-type enzyme) [Burton 2009a]; R451A/R501A/K439A (site-directed mutagenesis, the mutation eliminates substrate inhibition and pH-dependent depression in activity) [Burton 2009a]; R501A (site-directed mutagenesis, the mutant shows altered L-serine binding, kinetics for NADH, and activity compared to the wild-type enzyme) [Burton 2009a]; W130F (site-directed mutagenesis, catalytically inactive mutant) [Burton 2009a]; W29F (site-directed mutagenesis, the mutant shows increased activity compared to the wild-type enzyme) [Burton 2009a]; W327F (site-directed mutagenesis, the mutant shows increased activity compared to the wild-type enzyme) [Burton 2009a]; R132K (mutation decreases the Km-value for 3-phosphooxypyruvate by approximately 10fold) [Xu 2019]; R72A (mutant enzyme utilize 2-oxoglutarate as substrate) [Xu 2019]; R72L (mutant enzyme utilize 2-oxoglutarate as substrate) [Xu 2019]
Subunits in Mycobacterium tuberculosis: x * 55000, SDS-PAGE [Dey 2005a]; tetramer (although the tetramer is composed of identical subunits, significant asymmetry is seen in the tertiary structure of the subunits) [Dey 2005b]; the apo-enzyme shows an extreme asymmetry in the orientation of the domains from one subunit to another. The poly glycine stretch in the loop that contains the locus for the 160° rotation leads to subunit asymmetry, structure modelling, overview [Dey 2008]; tetramer (ligand-bound enzyme, sequence comparison) [Dey 2008]; tetramer (intervening domains are the two four-stranded beta-sheet structures located next to the substrate binding domains and below the regulatory domains, structure model, overview) [Burton 2009a]
Molecular weight in Mycobacterium tuberculosis: 55000 Da (x * 55000, SDS-PAGE) [Dey 2005a]; 207300 Da (analytical ultracentrifugation) [Xu 2015b]
pH optimum in Mycobacterium tuberculosis: 6.5 [Dey 2005a]; 5.2 (enzyme possess a dual pH optimum. A significant decrease in the Ki for substrate inhibition at pH values corresponding to the valley between these optima is responsible for this phenomenon) [Burton 2007]; 8 (enzyme possess a dual pH optimum. A significant decrease in the Ki for substrate inhibition at pH values corresponding to the valley between these optima is responsible for this phenomenon) [Burton 2007]; 7.5 (assay at) [Dey 2008, Burton 2009a]
pH range in Mycobacterium tuberculosis: 5.2-5.7 (at approximately pH 5.7 the activity starts increasing again and reaches a new optimum at approximately pH 5.2 before decreasing once again) [Burton 2007]; 7.5-9.5 (activity is relatively constant between pH 7.5-9.5. Above pH 9.5 and below pH 7.5 activity falls off rapidly) [Burton 2007]
Temperature optimum in Mycobacterium tuberculosis: 25 °C (assay at) [Dey 2008, Burton 2009a]
Stability in Mycobacterium tuberculosis: at low ionic strength the enzyme irreversibly loses activity with time. In 20 mM phosphate buffer, pH 7.5, most of the activity is lost within 24 h. The activity loss is prevented if the ionic strength is kept above approximately 100 mM salt [Dey 2005a]
Crystal structure in Mycobacterium tuberculosis: vapor diffusion in hanging drops, structure refined to 2.3 A resolution using SeMet multiwavelength anamolous dispersion [Dey 2005b]; D-3-phosphoglycerate dehydrogenase with bound effector L-serine or with bound substrate hydroxypyruvic acid phosphate, PGDH at 10 mg/ml is mixed with 5 mM hydroxypyruvic acid phosphate and 5 mM NAD+ analogue 3-acetyl pyridine adenine dinucleotide, or with 5 mM NADH and 5 mM L-serine, from 1 M Na K tartrate, 0.1 M MES, pH 6.5, cryoprotection in 25% propylene glycol, X-ray diffraction structure determination and analysis at resolutions of 2.7 A and 2.4 A, respectively [Dey 2008]
Cloning in Mycobacterium tuberculosis: expression in Escherichia coli BL21 [Dey 2005b]; expression of tagged wild-type and mutant enzymes [Dey 2008]; expressed in Escherichia coli BL21(DE3) cells [Xu 2015b]
Purification in Mycobacterium tuberculosis: recombinant tagged wild-type and mutant enzymes [Dey 2008]; Talon cobalt based immobilized metal affinity column chromatography [Xu 2015b]
Names used in Mycobacterium tuberculosis: PGDH [Dey 2005b, Dey 2008, Xu 2015b, Xu 2019, Grant 2018]; 3-phosphoglycerate dehydrogenase [Burton 2007]; D-3-phosphoglycerate dehydrogenase [Dey 2008, Xu 2015b, Xu 2019, Grant 2018]; type 1 D-3-phosphoglycerate dehydrogenase [Xu 2015b]; Rv2996c [Grant 2018]

References:
[Sugimoto 1968] Sugimoto, E.; Pizer, L.I. The mechanism of end product inhibition of serine biosynthesis. I. purification and kinetics of phosphoglycerate dehydrogenase (1968), J. Biol. Chem., 243, 2081-2089.
[Pizer 1971] Pizer, L.I.; Sugimoto, E. 3-Phosphoglycerate dehydrogenase (Escherichia coli) (1971), Methods Enzymol., 17B, 325-331.
[Schuller 1995] Schuller, D.J.; Grant, G.A.; Banaszak, L.J. The allosteric ligand site in the Vmax-type cooperative enzyme phosphoglycerate dehydrogenase (1995), Nat. Struct. Biol., 2, 69-76.
[Zhao 1996] Zhao, G.; Winkler, M.E. A novel alpha-ketoglutarate reductase activity of the serA-encoded 3-phosphoglycerate dehydrogenase of Escherichia coli K-12, and its possible implications for human 2-hydroxyglutaric aciduria (1996), J. Bacteriol., 178, 232-239.
[Grant 1996] Grant, G.A.; Schuller, D.J.; Banaszak, L.J. A model for the regulation of D-3-phosphoglycerate dehydrogenase, a Vmax-type allosteric enzyme (1996), Protein Sci., 5, 34-41.
[Grant 2001] Grant, G.A.; Hu, Z.; Xu, X.L. Amino acid residue mutations uncouple cooperative effects in Escherichia coli D-3-phosphoglycerate dehydrogenase (2001), J. Biol. Chem., 276, 17844-17850.
[Grant 1999] Grant, G.A.; Kim, S.J.; Xu, X.L.; Hu, Z. The contribution of adjacent subunits to the active sites of D-3-phosphoglycerate dehydrogenase (1999), J. Biol. Chem., 274, 5357-5361.
[Dey 2005a] Dey, S.; Hu, Z.; Xu, X.L.; Sacchettini, J.C.; Grant, G.A. D-3-phosphoglycerate dehydrogenase from Mycobacterium tuberculosis is a link between the E. coli and mammalian enzymes (2005), J. Biol. Chem., 280, 1484-14891.
[Dey 2005b] Dey, S.; Grant, G.A.; Sacchettini, J.C. Crystal structure of Mycobacterium tuberculosis D-3-phosphoglycerate dehydrogenase: extreme asymmetry in a tetramer of identical subunits (2005), J. Biol. Chem., 280, 14892-14899.
[Liberles 2005] Liberles, J.S.; Thorolfsson, M.; Martinez, A. Allosteric mechanisms in ACT domain containing enzymes involved in amino acid metabolism (2005), Amino Acids, 28, 1-12.
[Grant 2005] Grant, G.A.; Hu, Z.; Xu, X.L. Identification of amino acid residues contributing to the mechanism of cooperativity in Escherichia coli D-3-phosphoglycerate dehydrogenase (2005), Biochemistry, 44, 16844-16852.
[Thompson 2005] Thompson, J.R.; Bell, J.K.; Bratt, J.; Grant, G.A.; Banaszak, L.J. Vmax regulation through domain and subunit changes. The active form of phosphoglycerate dehydrogenase (2005), Biochemistry, 44, 5763-5773.
[Dey 2007] Dey, S.; Hu, Z.; Xu, X.L.; Sacchettini, J.C.; Grant, G.A. The effect of hinge mutations on effector binding and domain rotation in Escherichia coli D-3-phosphoglycerate dehydrogenase (2007), J. Biol. Chem., 282, 18418-18426.
[Burton 2007] Burton, R.L.; Chen, S.; Xu, X.L.; Grant, G.A. A novel mechanism for substrate inhibition in Mycobacterium tuberculosis D-3-phosphoglycerate dehydrogenase (2007), J. Biol. Chem., 282, 31517-31524.
[Dey 2008] Dey, S.; Burton, R.L.; Grant, G.A.; Sacchettini, J.C. Structural analysis of substrate and effector binding in Mycobacterium tuberculosis D-3-phosphoglycerate dehydrogenase (2008), Biochemistry, 47, 8271-8282.
[Burton 2009a] Burton, R.L.; Chen, S.; Xu, X.L.; Grant, G.A. Role of the anion-binding site in catalysis and regulation of Mycobacterium tuberculosis D-3-phosphoglycerate dehydrogenase (2009), Biochemistry, 48, 4808-4815.
[Burton 2009b] Burton, R.L.; Chen, S.; Xu, X.L.; Grant, G.A. Transient kinetic analysis of the interaction of L-serine with Escherichia coli D-3-phosphoglycerate dehydrogenase reveals the mechanism of V-type regulation and the order of effector binding (2009), Biochemistry, 48, 12242-12251.
[Grant 2011] Grant, G.A. Transient kinetic analysis of L-serine interaction with Escherichia coli D-3-phosphoglycerate dehydrogenase containing amino acid mutations in the hinge regions (2011), Biochemistry, 50, 2900-2906.
[Xu 2015b] Xu, X.L.; Chen, S.; Salinas, N.D.; Tolia, N.H.; Grant, G.A. Comparison of type 1 D-3-phosphoglycerate dehydrogenases reveals unique regulation in pathogenic Mycobacteria (2015), Arch. Biochem. Biophys., 570, 32-39.
[Xu 2014] Xu, X.L.; Grant, G.A. Regulation of Mycobacterium tuberculosis D-3-phosphoglycerate dehydrogenase by phosphate-modulated quaternary structure dynamics and a potential role for polyphosphate in enzyme regulation (2014), Biochemistry, 53, 4239-4249.
[Deng 2016] Deng, H.; Chen, C.; Sun, C.; Wei, C. Construction and characterization of Escherichia coli D-3-phosphoglycerate dehydrogenase mutants with feedback-inhibition relief (2016), Chin. J. Biotechnol., 32, 468-477.
[Wang 2014] Wang, Q.; Qi, Y.; Yin, N.; Lai, L. Discovery of novel allosteric effectors based on the predicted allosteric sites for Escherichia coli D-3-phosphoglycerate dehydrogenase (2014), PLoS ONE, 9, e94829.
[Xu 2019] Xu, X.L.; Grant, G.A. Determinants of substrate specificity in D-3-phosphoglycerate dehydrogenase. Conversion of the M. tuberculosis enzyme from one that does not use alpha-ketoglutarate as a substrate to one that does (2019), Arch. Biochem. Biophys., 671, 218-224 .
[Grant 2018] Grant, G.A. D-3-Phosphoglycerate dehydrogenase (2018), Front. Mol. Biosci., 5, 110 .